NR3C1 (Homo sapiens): relations recorded in Comparative Toxicogenomics Database
This database curates links between chemicals and genes. Its gene-to-gene pairs are inferred by rule, often only because both genes are linked to the same chemical, so the cited papers may not show a direct effect.

NR3C1 catalyses a step that precedes the step catalysed by ABCB1 [PMID 17716631, 22464980]; AGT [PMID 17716631, 22100847, 28235592]; IFNB1 [PMID 17716631, 23507702]; IGF2 [PMID 17716631, 23507702]; NPPA [PMID 2434734, 2931268, 17716631]; POMC [PMID 1321309, 11082157, 15019247, 17716631, 21466817, 22100847].
NR3C1 changes the state of AR [PMID 11956172, 12676605, 17716631]; CSF2 [PMID 10460758, 17716631]; CXCL8 [PMID 17716631, 29935159]; ESR1 [PMID 12676605, 17716631]; GH1 [PMID 3008584, 17716631]; HSD11B2 [PMID 17716631, 22273746]; HSD3B1 [PMID 17716631, 25526675]; IFNG [PMID 15663561, 17716631]; IL10 [PMID 17716631, 29777833]; IL2 [PMID 17716631, 29777833]; IL5 [PMID 15663561, 17716631]; IL6 [PMID 16255036, 17716631]; KLK1 [PMID 7473517, 17716631]; PTK2B [PMID 18515658]; SERPINB1 [PMID 17716631, 25447644]; TNF [PMID 17716631, 29777833]; VEGFA [PMID 16029572].
NR3C1 controls expression of BCL2L11 [PMID 18515658]; CA12 [PMID 25136773]; CCL2 [PMID 15187150]; CD36 [PMID 35589016]; CYP1A1 [PMID 24091107]; CYP2A6 [PMID 17978169]; CYP2B6 [PMID 12695351]; CYP2S1 [PMID 22155357]; CYP3A4 [PMID 10219967, 18805405]; CYP3A5 [PMID 12538830, 24555085]; DKK1 [PMID 22048647]; FASN [PMID 30776459]; FKBP5; G6PC2 [PMID 27300767]; GRIA1 [PMID 23275455]; HDAC5 [PMID 35246761]; HLA-DRA [PMID 8568266]; HSD11B1 [PMID 20922465]; IGF1 [PMID 32535229]; IL6 [PMID 8290595, 16243974]; LEFTY1 [PMID 25136773]; MT2A [PMID 23994556]; NQO1 [PMID 15755863, 22606287]; NR5A1 [PMID 35246761]; SCNN1G [PMID 27522653].
NR3C1 controls expression of SERPINA6 [PMID 22932886]; SIRT1 [PMID 30776459]; SREBF1 [PMID 30776459]; STAR [PMID 35246761]; TAT [PMID 2905764, 9632808, 16098831, 18337589, 35589016]; TSC22D3 [PMID 25136773]; WNT4 [PMID 23275455]; ZNF486 [PMID 23275455].
NR3C1 controls production of corticotropin [PMID 17716631]; cortisol [PMID 17716631].
NR3C1 has its expression controlled by ESR2 [PMID 19059307]; IFNA1; IFNA13; IL6; NOG [PMID 27188386]; PIK3CA [PMID 20453058].
NR3C1 has its state changed by ABCC1 [PMID 12018890, 17081986, 23052202]; ABCG2 [PMID 2298732, 37660740]; ADCYAP1 [PMID 16507850, 17509631, 18060946, 19926922]; ADCYAP1R1 [PMID 16507850, 17509631, 18060946, 19926922]; ADIPOQ [PMID 16507850, 17509631, 18060946, 19081562, 23183181]; AGT [PMID 6257467, 7588239, 8423551, 8583479, 8952583, 11861974 and 8 more]; AGTR1 [PMID 11861974, 15774500]; AKR1C3 [PMID 19010312, 20036328, 23183181]; AKR1C4 [PMID 16507850, 17509631, 18060946, 21570127]; ALB [PMID 1825077, 11861974, 15774500]; AQP7 [PMID 2298732, 11972053, 32406909]; AQP9 [PMID 2298732, 11972053, 15336539, 16968895, 17081986, 19100828 and 5 more]; AS3MT [PMID 2298732, 28537708, 32406909]; BMP15 [PMID 22366471, 23183181]; BMP2 [PMID 16507850, 17509631, 18060946, 20639315, 23183181, 23313114]; CGA [PMID 16507850, 17509631, 18060946, 19501113, 20378682, 20926582 and 2 more]; CGB3 [PMID 8263139, 16085667, 16507850, 17509631, 18060946, 18191855 and 16 more]; CGB5 [PMID 8263139, 16085667, 16507850, 17509631, 18060946, 18191855 and 16 more]; CGB8 [PMID 8263139, 16085667, 16507850, 17509631, 18060946, 18191855 and 16 more]; COMT [PMID 15288375, 23183181]; CRH [PMID 2831029, 8888355, 11956172, 15362971, 15705660, 15761029 and 9 more]; CSF3 [PMID 17081986, 22940758]; CTSL [PMID 2298732, 23968587, 32406909]; CX3CL1 [PMID 16507850, 17509631, 18060946, 18292196]; CYP11A1 [PMID 11502818, 15819722, 16507850, 17509631, 18060946].
NR3C1 has its state changed by CYP11B1 [PMID 11861974, 11956172, 15362971, 15705660, 15761029, 15883974 and 6 more]; CYP11B2 [PMID 11861974, 12525251, 12783697, 15705660, 15731365, 15774500 and 4 more]; CYP17A1 [PMID 16030167, 17194026, 18060946, 21427057, 29100959]; CYP19A1 [PMID 9435150, 16024248, 16030167, 16054388, 16569475, 21259292 and 4 more]; CYP1A1 [PMID 23183181, 29777833, 31374317, 32198085]; CYP1A2 [PMID 12401345, 12814970, 15155557, 17097115, 19135037, 21915887 and 9 more]; CYP1B1 [PMID 15479032, 25136773]; CYP21A2 [PMID 11956172, 17194026]; CYP2C19 [PMID 9714305, 23183181]; CYP2C9 [PMID 12401345, 15155557, 24104198, 24246759, 25084468, 29555536 and 3 more]; CYP2D6 [PMID 24246759, 29777833]; CYP3A4 [PMID 18188457, 19487251, 24246759, 29777833]; DUSP8 [PMID 32780722]; ESR1 [PMID 2298732, 16061840, 23183181, 31689473]; ESRRA [PMID 20351196, 23183181]; F2 [PMID 16507850, 17509631, 18060946, 22207716]; F2R [PMID 16507850, 17509631, 18060946, 22207716]; F2RL3 [PMID 16507850, 17509631, 18060946, 22207716]; FGF8 [PMID 23183181]; FGF9 [PMID 16507850, 17509631, 18060946, 22798350, 22872763, 23183181]; FSHB [PMID 8263139, 16507850, 17028438, 17099214, 17509631, 17656051 and 26 more]; GCLC [PMID 2298732]; GDF9 [PMID 22366471, 23183181]; GNRH1 [PMID 16507850, 17509631, 18060946, 19261682]; GSTA1 [PMID 16507850, 17509631, 18060946, 23650189].
NR3C1 has its state changed by GSTA3 [PMID 16507850, 17509631, 18060946, 18426392, 23650189]; GSTO1 [PMID 2298732, 16930657, 32406909]; GSTP1 [PMID 24246759, 29777833]; GSTT1 [PMID 15935803, 17822897]; HSD11B1 [PMID 11956172, 15362971, 15705660, 15761029, 15877012, 15883974 and 10 more]; HSD11B2 [PMID 15705660, 17515840, 22796344, 26859423]; HSD17B1 [PMID 16054388, 18855374, 23183181]; HSD17B12 [PMID 16166196, 17280614, 17641292, 23183181]; HSD17B2 [PMID 16054388, 23183181]; HSD17B4 [PMID 16054388, 23183181]; HSD17B7 [PMID 16054388, 23183181]; HSD3B1 [PMID 16054388, 16507850, 17509631, 18060946]; IGF1 [PMID 16507850, 17509631, 17656051, 18060946, 19081562, 21239528 and 7 more]; IGF2 [PMID 23183181, 24055520]; IL1B [PMID 11956172, 12548226, 15362971, 15705660, 15761029, 15883974 and 3 more]; LEP [PMID 16507850, 17509631, 18060946, 19849856]; LEPR [PMID 16507850, 17509631, 18060946, 19849856]; LHB [PMID 8263139, 16507850, 16740971, 17154301, 17509631, 18060946 and 12 more]; MAPK14 [PMID 11861974, 12000743, 12351702, 14592955, 15774500, 15817653 and 35 more]; MT1A [PMID 2298732, 22995156]; MT2A [PMID 2298732, 20303360, 21328412]; NAMPT [PMID 16507850, 17509631, 18060946, 23183181, 23315983]; NOG [PMID 16507850, 17509631, 18060946, 20639315]; NPPB [PMID 11861974, 15774500, 16333235, 20339970]; NR3C2 [PMID 11956172, 15362971, 15705660, 15761029, 15883974, 16566900 and 3 more].
NR3C1 has its state changed by NR5A1 [PMID 16507850, 17509631, 18060946, 20045459]; OXT [PMID 11956172, 15362971, 15705660, 15761029, 15883974, 16554389 and 3 more]; PAEP [PMID 15852231, 16507850, 17509631, 18060946]; PAPPA [PMID 16507850, 17509631, 18060946, 20130263]; PNP [PMID 2298732, 12928150, 19248796, 32406909]; POMC [PMID 2551692, 2831029, 3015796, 9881897, 11861974, 11956172 and 16 more]; PRL [PMID 2943108, 12650681, 16507850, 17509631, 18060946, 23183181]; PTGS2 [PMID 15531761, 18840450]; RAD50 [PMID 16507850, 17509631, 18060946, 21520325]; REN [PMID 11861974, 15774500, 18679781]; SLC11A2 [PMID 2298732, 12388109, 22562489, 28904291]; SLC22A3 [PMID 15531761, 17920670]; SLC22A6 [PMID 21244849, 25136773]; SLC2A1 [PMID 17064664, 17081986]; SLC39A14 [PMID 2298732, 28904291]; SLC39A8 [PMID 2298732, 22345571, 26102734, 34822840]; SLC47A1 [PMID 2298732, 27871888]; SLC47A2 [PMID 2298732, 27871888]; SLC4A1 [PMID 2298732, 32652143]; SLCO1B1 [PMID 2298732, 16479312, 16534140, 18188457, 31299240, 32406909]; SLCO1B3 [PMID 16534140, 18188457, 31299240]; SMAD2 [PMID 16507850, 17509631, 18060946]; SMAD3 [PMID 16507850, 17509631, 18060946]; SULT1E1 [PMID 23183181]; TBX19 [PMID 11956172, 15362971, 15705660, 15761029, 15883974, 16390921 and 3 more].
NR3C1 has its state changed by TGFB1 [PMID 16507850, 17509631, 18060946, 18511507, 18635743, 23183181]; TNF [PMID 2298732, 16030167, 16507850, 16891052, 17509631, 18060946 and 3 more]; TRPM7 [PMID 2298732, 32080757]; TRPV5 [PMID 2298732, 23968883]; TRPV6 [PMID 2298732, 21146870, 23968883]; VIP [PMID 16507850, 17509631, 18060946, 19926922].
NR3C1 is affected by (-)-anisomycin [PMID 32780722]; (-)-epigallocatechin 3-gallate [PMID 16084531, 22079256]; (S)-colchicine [PMID 15744361, 20448266]; 1,1,1-Trichloro-2-(o-chlorophenyl)-2-(p-chlorophenyl)ethane [PMID 26647222]; 1-chloro-2,4-dinitrobenzene [PMID 17374397]; 11-deoxycorticosterone [PMID 18483179, 22465009]; 11-deoxycortisol; 15-deoxy-delta(12,14)-prostaglandin J2 [PMID 15187150]; 17alpha-hydroxyprogesterone; 17beta-estradiol [PMID 21185374, 23183181, 23275455, 31646340, 32030086]; 2,2',4,4',5,5'-hexachlorobiphenyl [PMID 21782008, 27589886]; 2,2',4,4'-Tetrabromodiphenyl ether [PMID 31173147]; 2,2',4,4'-tetrachlorobiphenyl [PMID 21782008]; 2,2',5,5'-tetrachlorobiphenyl [PMID 21782008]; 2,3',4,4',5-Pentachlorobiphenyl [PMID 21782008]; 2,3,7,8-tetrachlorodibenzodioxine [PMID 9787404, 12128104, 12377990, 15034205, 17552871, 18691609 and 8 more]; 2,4,6-Trimethylbenzaldehyde; 2,4-dibromophenyl 2,4,6-tribromophenyl ether [PMID 19672399]; 3,3',5,5'-tetrabromobisphenol A [PMID 25576683]; 3,4-Dimethylbenzaldehyde; 3,5-di-tert-Butyl-4-hydroxybenzaldehyde; 3-phenoxybenzoic acid [PMID 26647222]; 4'-hydroxydiclofenac; 4,4'-sulfonyldiphenol [PMID 28078411]; 4-(ethoxymethylene)-2-phenyloxazol-5-one [PMID 17374397].
NR3C1 is affected by 5-aza-2'-deoxycytidine [PMID 17498915]; 8-Br-cAMP [PMID 23275455]; Arsenic Trioxide [PMID 17081986]; Aurin [PMID 19255438]; Bisphenol A diglycidyl ether [PMID 15187150]; Bisphenol B [PMID 28078411, 30582956, 31195007]; Butylparaben [PMID 25448277]; CGP 52608 [PMID 28238834]; Citalopram [PMID 24316275]; Citalopram analog [PMID 24316275]; DDE [PMID 26647222, 27589886]; DDT [PMID 26647222]; Delta(9)-tetrahydrocannabinol [PMID 31953475]; Dithiothreitol [PMID 2298732, 16857225]; L-ascorbic acid [PMID 9600906, 9620806, 10469641, 10551779, 10675319, 11812147 and 14 more]; Laurolactam; M2; Monobutylphthalate [PMID 34273429]; N(alpha)-methyl-L-tryptophan [PMID 31054353]; N-acetyl-L-cysteine [PMID 16084531, 25617244]; N-benzyloxycarbonyl-L-leucyl-L-leucyl-L-leucinal [PMID 20619282, 31806706]; N-butylbenzenesulfonamide; N-methyl-4-phenylpyridinium [PMID 24810058]; Resveratrol [PMID 18089832, 19167446, 23557933]; SB 203580 [PMID 15817653].
NR3C1 is affected by Salmeterol xinafoate [PMID 15531761, 15536434, 15860753, 15862954]; Selenium [PMID 19244175]; Tenofovir [PMID 20032539]; Triptolide [PMID 19330649]; Tris(2-ethylhexyl) phosphate [PMID 24051214]; Zinc deficiency [PMID 8548200]; acrolein [PMID 32699268, 32845096]; aflatoxin B1 [PMID 27153756]; albuterol [PMID 15679717]; aldosterone [PMID 11861974, 15362971]; all-trans-retinoic acid [PMID 16443354, 21934132, 33167477]; alpha-pinene [PMID 32699268]; antimycin A [PMID 33512557]; aristolochic acid A [PMID 33212167]; arsenite(3-) [PMID 2298732, 31646340, 32406909, 33129825]; atrazine [PMID 26647222]; avobenzone; azoxystrobin [PMID 33512557]; beclomethasone [PMID 15362971, 15679717, 15860753, 15862954, 21543282, 24555085]; benzene [PMID 33064461]; benzo[a]pyrene [PMID 15034205, 19463884, 20624995, 26238291, 27901495]; benzo[a]pyrene diol epoxide I [PMID 19150397, 26238291]; betamethasone [PMID 15362971, 21543282]; betulin; bifenthrin [PMID 26647222].
NR3C1 is affected by bis(2-chloroethyl) sulfide [PMID 31515601]; bis(2-ethylhexyl) phthalate [PMID 25448277]; bisphenol A [PMID 20739668, 25576683, 25812946, 26060449, 26196221, 27697584 and 6 more]; bisphenol F [PMID 25576683, 28078411]; budesonide [PMID 9973176, 10335001, 15362971, 21782008]; butachlor [PMID 20143881]; butanal [PMID 26079696]; cadmium atom [PMID 2298732, 31646340]; cadmium dichloride [PMID 28341147]; caffeine [PMID 35688186]; carbamazepine [PMID 17112801, 24752500]; chromium(6+) [PMID 19051261]; ciclopirox [PMID 19255438]; cidofovir anhydrous [PMID 25596134]; cisplatin [PMID 25596134]; clodronic acid [PMID 25596134]; cocaine [PMID 16188404, 20948987]; colforsin daropate hydrochloride [PMID 19255438]; copper(II) sulfate [PMID 19549813]; corticosterone [PMID 11861974, 15249158, 16581232, 25056680, 30423288, 31306741]; cortisol [PMID 12871829, 15362971, 15780662, 15855228, 15961419, 16054388 and 19 more]; cortisone [PMID 15780662]; cortivazol; coumestrol [PMID 19167446]; curcumin [PMID 18483179].
NR3C1 is affected by cyclosporin A [PMID 12673034, 25562108, 25596134]; cyhalothrin [PMID 26647222]; cypermethrin [PMID 26647222]; danazol [PMID 22273746]; daunorubicin [PMID 19255438]; deflazacort [PMID 15362971]; deguelin [PMID 33512557]; dehydroepiandrosterone [PMID 27239218]; desipramine [PMID 15885359]; dexamethasone [PMID 8568266, 8798622, 9710597, 10463946, 11333185, 11861974 and 70 more]; diclofenac [PMID 24752500]; diethyl hydrogen phosphate; diisopropyl fluorophosphate [PMID 3545320]; dioxygen [PMID 25596134]; disodium selenite [PMID 16928829]; dorsomorphin [PMID 27188386]; doxorubicin [PMID 19255438, 25896364, 29803840]; entinostat [PMID 26272509, 27188386]; ethiofencarb [PMID 26647222]; ethyl myristate; fenchone; fenpyroximate [PMID 33512557]; flame retardant; fludrocortisone; flumethasone [PMID 15362971].
NR3C1 is affected by fluoxetine [PMID 15885359]; fluoxymesterone [PMID 22273746]; flutamide [PMID 27239218]; fluticasone [PMID 15531761, 15536434, 15860753, 15862954]; formaldehyde [PMID 23649840]; formoterol fumarate [PMID 15679717]; fulvestrant [PMID 31646340]; genistein [PMID 25136773]; geraniol [PMID 27683099]; ginsenoside Re [PMID 17490654]; glucocorticoid [PMID 9926163, 16023836]; gold molecular entity [PMID 34973136]; hexadecanoic acid [PMID 28073184]; hydralazine [PMID 17183730]; hydrogen peroxide [PMID 20044591, 23410634]; ibuprofen [PMID 25596134]; isoquinolines; ketoconazole [PMID 16608920, 25000292]; leflunomide [PMID 28988120]; medroxyprogesterone acetate [PMID 23275455]; melatonin [PMID 10463946, 15813899]; menadione [PMID 23410634]; mercury dibromide [PMID 26272509, 27188386]; metformin [PMID 25110054]; methotrexate [PMID 17400583].
NR3C1 is affected by methoxychlor [PMID 26647222]; methylmercury chloride [PMID 28001369]; methylmercury compound [PMID 29499248]; methylprednisolone aceponate; miconazole [PMID 16608920]; mifepristone [PMID 10219967, 16608920, 18556366, 19022236, 19672399, 22475373 and 10 more]; mitoxantrone [PMID 19255438]; mometasone furoate; nickel dichloride [PMID 17312168]; nickel sulfate [PMID 17374397]; onapristone; oxybenzone [PMID 36581016]; oxymetholone [PMID 22273746]; ozone [PMID 32699268, 32845096]; paracetamol [PMID 22230336, 25704631, 33387578]; paraquat [PMID 26196221]; pararosaniline free base [PMID 19255438]; parathion [PMID 26196221]; pesticide [PMID 29248852]; phenylmercury acetate [PMID 26272509, 27188386]; phorbol 13-acetate 12-myristate [PMID 15860753]; polybromobiphenyl [PMID 19672399]; potassium chromate [PMID 22079256]; prednisolone [PMID 15362971]; prednylidene [PMID 15362971].
NR3C1 is affected by progesterone [PMID 18483179, 22475373, 23275455, 25056680]; promegestone [PMID 18483179]; propylparaben [PMID 25448277]; protoporphyrin [PMID 23624237]; pyrimidifen [PMID 33512557]; quercetin [PMID 8745575, 21632981]; raloxifene hydrochloride [PMID 19059307]; reactive oxygen species [PMID 25800948]; resmethrin [PMID 26647222]; rifampicin [PMID 12673034]; rigosertib [PMID 22351695]; rotenone [PMID 25617244, 33512557]; selenous acid [PMID 2298732]; sodium arsenite [PMID 17173375, 28589171]; spiroxamine [PMID 20143881]; sulfasalazine [PMID 17267514]; sulfonamide; sunitinib [PMID 31533062]; tamoxifen [PMID 19059307]; tebufenpyrad [PMID 33512557]; terbutaline [PMID 9973176]; teriflunomide [PMID 30364229]; tert-butyl hydroperoxide [PMID 23410634]; testosterone [PMID 20600201, 21669218, 22273746, 33359661]; tetramethrin [PMID 25448277].
NR3C1 is affected by thifluzamide [PMID 33512557]; thiram [PMID 16857225]; tolterodine tartrate [PMID 24316275]; tolylfluanid [PMID 26647222]; torcetrapib [PMID 25617244]; triamcinolone [PMID 15362971, 21543282]; triamcinolone acetonide [PMID 16029572]; tributyl phosphate [PMID 24051214, 26778350]; trichostatin A [PMID 17498915, 24935251, 28542535]; triphenyl phosphate [PMID 24051214, 26778350]; troglitazone [PMID 19140230]; undecan-2-one; urethane [PMID 28818685]; ursodeoxycholic acid [PMID 1359888, 8568266, 15222754, 18188457, 21158453]; valproic acid [PMID 17183730, 23179753, 24383497, 26272509, 26705709, 27188386 and 2 more]; volatile organic compound [PMID 32699268]; vorinostat [PMID 27188386]; zearalenone [PMID 28965971]; zidovudine [PMID 20032539]; zinc oxide [PMID 27185063].
NR3C1 is in a complex with AHR; CD36; CXCL8; CYP27A1; CYP2C8; DAXX; DGCR8; DKK1; EP300; FOXA1; G3BP1; GSTA1; HDAC5; HNF1A; HNF1B; NR5A1; PPARG; RORA; SERPINA6; SLC4A2; TSC22D3.